A biochemical reaction

Equation:
GDP-D-mannose + G13159 <=> GDP + G13160

This reaction is GDP-alpha-D-mannose:alpha-D-mannopyranosyl-(1->3)-alpha-D-galactopyranosyl-diphospho-ditrans,octacis-undecaprenol 2II-alpha-mannosyltransferase.
KEGG reaction R12742

Enzymes:
- GDP-Man:alpha-D-Man-(1->3)-alpha-D-Gal diphosphoundecaprenol alpha-1,2-mannosyltransferase (EC 2.4.1.380)
